Regulator: ALX1 (ALX homeobox 1)
Species: Homo sapiens
Database: CollecTRI2
Regulator class: DNA-binding transcription factor
Content: signed links from curated resources and from text mining of abstracts (ExTRI2); counts in brackets are statements of an increase or a decrease

Activated targets (4):
- PAX7 (paired box 7): ExTRI2; PMID 35127681
- PITX2 (paired like homeodomain 2): ExTRI2; PMID 35127681
- RARA (retinoic acid receptor alpha): ExTRI2; PMID 20736163
- SNAI1 (snail family transcriptional repressor 1): ExTRI2 (2 up, 0 down); PMID 26722397

Repressed targets (3):
- PRL (prolactin): ExTRI2, GEREDB (0 up, 2 down); PMID 8756334
- LHX8 (LIM homeobox 8): ExTRI2; PMID 35127681
- LHX6 (LIM homeobox 6): ExTRI2; PMID 35127681

Targets with no sign in the literature, given a positive sign by the database's default rules (4):
- PAX1 (paired box 1): ExTRI2; PMID 15728667
- PAX3 (paired box 3): ExTRI2; PMID 15728667
- PDYN (prodynorphin): ExTRI2; PMID 25177835
- SCX (scleraxis bHLH transcription factor): ExTRI2; PMID 15728667
